MIBiG BGC0002441: (2E,4E,6E,8E)-N-(2-hydroxy-5-oxocyclopent-1-en-1-yl)-9-(o-tolyl)nona-2,4,6,8-tetraenamide, (E)-N-(2-hydroxy-5-oxocyclopent-1-en-1-yl)-5-(o-tolyl)pent-4-enamide

Organism: Streptomyces sp. SANK 60404 (NCBI taxon 1213862)
Biosynthetic class: PKS; NRPS, Type I
Locus: LC595634.1, positions 1-28832. Evidence linking the locus to the compound: Knock-out studies; Enzymatic assays
Annotation: completeness unknown, quality questionable.

Compounds
- (2E,4E,6E,8E)-N-(2-hydroxy-5-oxocyclopent-1-en-1-yl)-9-(o-tolyl)nona-2,4,6,8-tetraenamide: C21H21NO3, 335.1521 Da; moieties o-dialkylbenzene; SMILES CC1=C(/C=C/C=C/C=C/C=C/C(NC2=C(O)CCC2=O)=O)C=CC=C1; structure evidence: Mass spectrometry [doi:10.1021/jacs.0c13378]
- (E)-N-(2-hydroxy-5-oxocyclopent-1-en-1-yl)-5-(o-tolyl)pent-4-enamide: C17H19NO3, 285.1365 Da; moieties o-dialkylbenzene; SMILES CC1=C(/C=C/CCC(NC2=C(O)CCC2=O)=O)C=CC=C1; structure evidence: Mass spectrometry [doi:10.1021/jacs.0c13378]

Genes, in cluster order
- mbg0 (BCN28618.1; 309 aa, - strand): ACP S-malonyltransferase. predicted role: biosynthetic, additional; domain order PKS_AT
- orf5 (BCN28619.1; 258 aa, - strand): LuxR family transcriptional regulator
- orf4 (BCN28620.1; 293 aa, - strand): response regulator transcription factor
- orf3 (BCN28621.1; 922 aa, + strand): non-ribosomal peptide synthetase. predicted role: biosynthetic; domain order AMP-binding - PCP - Thioesterase
- orf2 (BCN28622.1; 310 aa, + strand): NAD-dependent epimerase/dehydratase family. predicted role: biosynthetic, additional; domain order NAD_binding_4
- orf1 (BCN28623.1; 134 aa, + strand): nuclear transport factor 2 family
- mbg1 (BCN28624.1; 256 aa, - strand): 4'-phosphopantetheinyl transferase. predicted role: biosynthetic, additional
- mbg2 (BCN28625.1; 225 aa, - strand): isomerase
- mbg3 (BCN28626.1; 367 aa, - strand): 3-oxoacyl-ACP synthase. predicted role: biosynthetic, additional; domains t2fas, ketoacyl-synt
- mbg4 (BCN28627.1; 289 aa, - strand): alpha/beta hydrolase. predicted role: biosynthetic, additional; domains PF00561
- mbg5 (BCN28628.1; 319 aa, - strand): 3-oxoacyl-ACP synthase. predicted role: biosynthetic, additional; domains t2fas, ketoacyl-synt
- mbg6 (BCN28629.1; 379 aa, - strand): 3-oxoacyl-ACP synthase. predicted role: biosynthetic; domain order PKS_KS(Modular-KS)
- mbg7 (BCN28630.1; 430 aa, - strand): 3-oxoacyl-ACP synthase. predicted role: biosynthetic, additional; domain order PKS_KS(Iterative-KS)
- mbg8 (BCN28631.1; 84 aa, - strand): acyl-carrier protein. predicted role: biosynthetic, additional; domain order PP-binding
- mbg9 (BCN28632.1; 310 aa, - strand): 3-hydroxyacyl-ACP dehydratase. predicted role: biosynthetic, additional
- mbg10 (BCN28633.1; 82 aa, - strand): acyl-carrier protein. predicted role: biosynthetic, additional; domain order PP-binding
- mbg11 (BCN28634.1; 341 aa, - strand): SDR family oxidoreductase. predicted role: biosynthetic, additional; domain order NAD_binding_4
- mbg12 (BCN28635.1; 149 aa, - strand): SRPBCC family protein. domain order Polyketide_cyc
- mbg13 (BCN28636.1; 540 aa, - strand): MFS transporter. predicted role: transport
- mbg14 (BCN28637.1; 82 aa, - strand): acyl-carrier protein. predicted role: biosynthetic, additional; domain order PP-binding
- mbg15 (BCN28638.1; 323 aa, - strand): 3-oxoacyl-ACP synthase. predicted role: biosynthetic, additional; domains ketoacyl-synt
- mbg16 (BCN28639.1; 388 aa, - strand): 3-oxoacyl-ACP synthase. predicted role: biosynthetic, additional; domain order PKS_KS(Iterative-KS)
- mbg17 (BCN28640.1; 329 aa, + strand): putative thioesterase
- mbg18 (BCN28641.1; 108 aa, + strand): DsrE family protein
- mbg19 (BCN28642.1; 134 aa, + strand): hypothetical protein
- mbg20 (BCN28643.1; 125 aa, + strand): hypothetical protein
- mbg21 (BCN28644.1; 394 aa, + strand): 3-oxoacyl-ACP synthase. predicted role: biosynthetic, additional; domain order PKS_KS(Iterative-KS)
- mbg22 (BCN28645.1; 327 aa, + strand): 3-oxoacyl-ACP synthase. predicted role: biosynthetic, additional; domains ketoacyl-synt
- mbg23 (BCN28646.1; 128 aa, + strand): 3-hydroxyacyl-ACP dehydratase
- mbg24 (BCN28647.1; 171 aa, + strand): 3-hydroxyacyl-ACP dehydratase. predicted role: biosynthetic, additional
- mbg25 (BCN28648.1; 253 aa, + strand): 3-oxoacyl-ACP reductase. predicted role: biosynthetic, additional; domain order PKS_KR

References: PMID 33576619, doi:10.1021/jacs.0c13378